2-hexanol
organism not stated, Comparative Toxicogenomics Database, MeSH C037076

2-hexanol results in decreased activity of protein:
- KCNB1 (PMID 9101040)
